Regulatory mechanisms of cytokines in male sex determination in mice
Unveiling the roles of Sertoli cells lineage differentiation in reproductive development and disorders: a review. Yang Gao, et al. Front Endocrinol (Lausanne). 2024;15(NA). PMC11063913, F1

Regulatory mechanisms of cytokines in male sex determination in mice. SRY, the only sex-determining gene located on the Y chromosome, binds to GATA4 in a MAPK-dependent manner to facilitate its own on-time expression and cooperates with SF1 to promote SOX9 expression. Activated SOX9 induces SRY expression and forms a positive feedback pathway with WT1 and DMRT1 to promote further SOX9 expression. SOX9 promotes the expression of testis development-associated factors, including FGF9, AMH, SOX8, PTGDS, and PGD2, facilitating embryonic development into a male phenotype. MAPK, mitogen-activated protein kinase; SOX9, sex-determining region Y-box 9; AMH, anti-Müllerian hormone; DMRT1, doublesex and mab-3 related transcription factor 1; FGF9, fibroblast growth factor 9; GATA4, GATA binding protein 4; PGD2, prostaglandin D2; PTGDS, prostaglandin D synthase; SF1, steroidogenic factor-1; SRY, sex-determining region Y; WT1, Wilms’ tumor 1

Candidate Homo sapiens genes, from OCR of the figure and alias matching: SRY, GATA4, SF1, FGF9, AMH, SOX8, SOX9, PTGDS, WT1, DMRT1
